Pathway figure: An example of innate immune response induced by E2 in ML-1 cells
Paper: Hepatitis C Virus E2 Protein Induces Upregulation of IL-8 Pathways and Production of Heat Shock Proteins in Human Thyroid Cells. Sara Salehi Hammerstad, et al. J Clin Endocrinol Metab. 2017 Feb 1;102(2):689-697. PMC5413166, F5
Text mining of the figure suggests these Homo sapiens genes: HSPA12A, MAFF, SACS, CD4, PORCN, SALL2, SCARB2, ASPM, TRA, CYC1, CXCL16, PSG1

Caption: (A) An example of innate immune response induced by E2 in ML-1 cells. Recombinant HCV E2 protein increased the expression of costimulatory molecules such as CD40 and the activation of other molecules involved in the NF-κB signaling pathways in the human thyroid cell line ML-1. (B) HSP network induced by HCV E2 protein in human thyroid primary cells. In human thyroid primary cells, the expression of several HSPs was increased by HCV envelope glycoprotein E2: HSP60 (HSPD1), HSP10 (HSPE1), and HSP12A (heat shock 70kDa protein12a). Ingenuity pathway analysis detected several molecules involved in this network. The numbers indicate the log2 ratio for each gene.
